MNXR180961: Lactose galactohydrolase

Reaction: alpha-D-glucose + beta-D-galactose = beta-lactose + H2O
Mass and charge balanced.
Compounds:
- alpha-D-glucose (MNXM1105027; chebi:17925), C6H12O6, charge 0, SMILES OC[C@H]1O[C@H](O)[C@H](O)[C@@H](O)[C@@H]1O
- beta-D-galactose (MNXM112; chebi:27667), C6H12O6, charge 0, SMILES OC[C@H]1O[C@@H](O)[C@H](O)[C@@H](O)[C@H]1O
- beta-lactose (MNXM734837; chebi:36218), C12H22O11, charge 0, SMILES OC[C@H]1O[C@@H](O[C@H]2[C@H](O)[C@@H](O)[C@H](O)O[C@@H]2CO)[C@H](O)[C@@H](O)[C@H]1O
- H2O (WATER; mnx:WATER), H2O, charge 0, SMILES [H]O[H]
EC numbers: 3.2.1.108 (lactase)

The same reaction in each source database:
- ModelSEED rxn35560 (Lactose galactohydrolase; R01678): H2O + beta-Lactose = beta D-Galactose + alpha-D-Glucose
